MNXR181467: alcohol dehydrogenase [NAD(P)+]

Reaction: NADH (MNXM10) + H(+) (MNXM1) + tetratriacontanal (MNXM84048) = tetratriacontan-1-ol (MNXM33013) + NAD(+) (MNXM8)
Mass and charge balanced.
EC numbers: 1.1.1.71 (alcohol dehydrogenase [NAD(P)(+)])

The same reaction in each source database:
- ModelSEED rxn36140 (alcohol dehydrogenase [NAD(P)+]; ALCOHOL-DEHYDROGENASE-NADP+-RXN.c.metaexp.CPD-7876_CPD-7887_NAD_NADH; alcohol dehydrogenase [NAD(P)]; alcohol:NAD(P)+ oxidoreductase; aldehyde reductase (NADPH/NADH); retinal reductase): NAD + 1-tetratriacontanol = NADH + H+ + tetratriacontanal
